Organism: Homo sapiens

Regulation collected from pathway and interaction resources:
- HNF4A (Hepatocyte nuclear factor 4-alpha) induces transcription of [this gene product] [TransmiR; PMID 23775631]

Target: hsa-miR-487a-5p
Identifier: MIMAT0026559